cel-miR-80-3p
Caenorhabditis elegans, miRTarBase

Content: experimentally tested microRNA to target interactions; genes are those of the organism named

Repressed targets with strong evidence (5):
- C37H5.13 (Acetyltransferase;Acyl-coenzyme A thioesterase 8;RRM_2 domain-containing protein): Luciferase reporter assay, Mass spectrometry, pSILAC, qRT-PCR, Western blot; PMID 26232411
- cgh-1 (ATP-dependent RNA helicase cgh-1): Luciferase reporter assay, Mass spectrometry, pSILAC, qRT-PCR, Western blot; PMID 26232411
- isw-1 (Chromatin-remodeling complex ATPase chain isw-1): Luciferase reporter assay, Mass spectrometry, pSILAC, qRT-PCR, Western blot; PMID 26232411
- nas-3 (Zinc metalloproteinase nas-3): Luciferase reporter assay, Mass spectrometry, pSILAC, qRT-PCR, Western blot; PMID 26232411
- srsy-2 (G_PROTEIN_RECEP_F1_2 domain-containing protein): Luciferase reporter assay, Mass spectrometry, pSILAC, qRT-PCR, Western blot; PMID 26232411
